naphthoresorcinol
Homo sapiens, Comparative Toxicogenomics Database, MeSH C027029

Naphthoresorcinol results in increased activity of protein:
- TRPA1 (PMID 21591660)
